Possible Homo sapiens genes, matched automatically to the figure's text: TPH2, SPR, QDPR, GCH1

Caption: 5–HT neurons coexpress a gene battery encoding 5–HT synthetic (Tph2, Aadc, Gch1, Gfrp, Ptps, Qdpr), reuptake (Sert), vesicular transport (Vmat2), autoreceptor signaling (Htr1a, Htr1b) and metabolism (Maoa, Maob) proteins. Tetrahydrobiopterin (BH4), an essential cofactor for Tph2 in the synthesis of 5–HTP, is synthesized (red pathway) de novo from guanosine triphosphate (GTP). It is also recycled through a regeneration pathway (brown). Aldehyde dehydrogenase (Aldh) converts 5–Hydroxyindolealdehyde into 5–Hydroxyindoleacetic acid (5–HIAA). Following release, 5–HT modulates 5–HT neuron firing through somatodendritic Htr1a autoreceptors, 5–HT release from the pre–synaptic terminal through Htr1b autoreceptors and stimulates neurotransmission through post–synaptic 5–HT receptors (5–HT1–7). Tph2, Tryptophan hydroxylase 2; Aadc, Aromatic L–amino acid decarboxylase; Sert, Serotonin transporter; Vmat2, vesicular monoamine transporter 2; Mao A,B, Monoamine oxidases A and B; Gch1, GTP cyclohydrolase 1; Gfrp, GTP cyclohydrolase I feedback regulator; Ptps, 6–pyruvoyl–tetrahydropterin synthase; Spr, sepiapterin reductase; Pcbd, pterin–4 alpha–carbinolamine dehydratase; Qdpr, quinoid dihydropteridine reductase. BH4 synthetic intermediates: H2NTP, 7,8–dihydroneopterin triphosphate; Ptp, 6–pyruvoyl–5,6,7,8–tetrahydropterin; BH4αC, tetrahydrobiopterin 4α–carbinolamine; qBH2, Quinoid–dihydrobiopterin.
Paper: Serotonergic transcriptional networks and potential importance to mental health. Evan S. Deneris, et al. Nat Neurosci. ;15(4):519-527. PMC3594782, F1
Pathway figure: Serotonergic transcriptional networks and potential importance to mental health
